L-tryptophan degradation I (via anthranilate)

Organisms with evidence: Acinetobacter, Bacillus anthracis, Bacillus cereus, Bacillus megaterium, Bordetella pertussis, Burkholderia cepacia, Burkholderia xenovorans LB400, Cupriavidus metallidurans CH34, Delftia acidovorans, Pseudomonas aeruginosa, Pseudomonas chlororaphis chlororaphis, Pseudomonas fluorescens, Ralstonia solanacearum, Streptomyces parvulus, Thermobifida fusca, Xanthobacter, Xanthomonas arboricola
Source: MetaCyc

Identifier: TRPCAT-PWY
Synonyms: anthranilate pathway
Pathway class: L-tryptophan Degradation
Part of: superpathway of aromatic compound degradation via 3-oxoadipate; L-tryptophan degradation XI (mammalian, via kynurenine); L-tryptophan degradation XII (Geobacillus); superpathway of aromatic compound degradation via 2-hydroxypentadienoate
Expected taxonomic range: Bacteria
References: PMID 803956, 6431906, 4316270, 9264543, 14592712, 4628622, 9628740, 14897807

Summary:
The aerobic degradation of L-tryptophan by eukaryotes, often referred to as the kynurenine pathway, is the major route of L-tryptophan degradation in mammals (see L-tryptophan degradation III (eukaryotic)). The enzymology of the kynurenine pathway in humans and in yeasts has been largely elucidated over the last 20 years, and the genes for most of the enzymes have been identified. In contrast, a lot less is known about the aerobic degradation of L-tryptophan in bacteria. It was shown early on that certain unidentified Pseudomonads could oxidize tryptophan to catechol through kynurenine and anthranilate [PMID 14897807]. In some species of Pseudomonadaceae and Bacillaceae the oxidative degradation of exogenous L-tryptophan was implicated as a sole source of carbon and nitrogen [PMID 803956, 4316270, 4628622].

Tryptophan 2,3-dioxygenase (TDO; EC 1.13.11.11, 1.13.11.42) activity has been described in some bacteria [PMID 6431906], but no corresponding genes have been identified until recently. The fact that some bacteria can degrade kynurenine further suggested the presence of two additional enzymes, kynurenine formamidase and kynureninase. Based on sequence similarity to eukaryotic genes, the gene encoding kynureninase (KYN; EC 3.7.1.3) was cloned from Pseudomonas fluorescens [PMID 9264543], and the corresponding enzyme was characterized in detail [PMID 9628740]. Later, similarity to eukaryotic sequences revealed the bacterial gene encoding tryptophan dioxygenase in several bacteria [PMID 14592712]. Finally, chromosomal gene clustering analysis revealed the presence of the third gene, encoding kynurenine formamidase (EC 3.5.1.19) in an operon including the other two genes [PMID 14592712]. This functional prediction was experimentally verified by cloning, expression and enzymatic characterization of recombinant kynurenine formamidase orthologs from Bacillus cereus, Pseudomonas aeruginosa and Cupriavidus metallidurans CH34. In addition, functional expression in Escherichia coli of the Cupriavidus metallidurans CH34 putative kynBAU operon encoding all three genes confirmed the function of this operon [PMID 14592712].

Reactions in order:
1. L-tryptophan + oxygen => N-Formyl-L-kynurenine (EC 1.13.11.11, 1.13.11.52; RXN-8665)
   enzyme: L-tryptophan 2,3-dioxygenase [Homo sapiens], encoded by IDO1 (P14902); cofactors: heme b
   enzyme: tryptophan 2,3-dioxygenase [Homo sapiens], encoded by TDO2 (P48775); cofactors: heme b
   enzyme: tryptophan 2,3-dioxygenase [Saccharomyces cerevisiae], encoded by BNA2 (YJR078W)
   enzyme: tryptophan 2,3-dioxygenase [Streptomyces anulatus], encoded by acmG (D6R243)
   enzyme: tryptophan 2,3-dioxygenase [Cupriavidus metallidurans], encoded by kynA; located in cytosol
2. N-Formyl-L-kynurenine + H2O => L-kynurenine + formate + H+ (EC 3.5.1.9; ARYLFORMAMIDASE-RXN)
   enzyme: kynurenine formamidase, gene not recorded (protein kynurenine formamidase I); inhibited by dithionite, sulfite, Ag+, arsenate, fluoride, Zn2+, Cu2+, Hg2+
   enzyme: kynurenine formamidase [Mus musculus], encoded by Afmid (Q8K4H1)
   enzyme: kynurenine formamidase, gene not recorded (protein kynurenine formamidase II); inhibited by sulfite, Cu2+, Zn2+, Hg2+, Ag+, fluoride, dithionite, arsenate
   enzyme: kynurenine formamidase [Streptomyces anulatus], encoded by acmF (D6R242)
   enzyme: arylformamidase [Saccharomyces cerevisiae], encoded by BNA3 (YJL060W)
   enzyme: kynurenine formamidase, gene not recorded; inhibited by EDTA
   enzyme: arylformamidase [Cupriavidus metallidurans], encoded by kynB; located in cytosol
3. L-kynurenine + H2O => anthranilate + L-alanine + H+ (EC 3.7.1.3; KYNURENINASE-RXN)
   enzyme: kynurenine hydrolase [Rattus norvegicus], encoded by Kynu (P70712); cofactors: pyridoxal 5'-phosphate
   enzyme: kynureninase [Pseudomonas fluorescens], encoded by kyn (P83788); cofactors: pyridoxal 5'-phosphate
   enzyme: kynureninase [Homo sapiens], encoded by KYNU (Q16719)

Genes (12): IDO1, TDO2, BNA2, acmG, kynA, Afmid, acmF, BNA3, kynB, Kynu, kyn, KYNU
